# oligopeptide transporter
KEGG ortholog K28862
Symbol: OPT

[Genes in model organisms]
Arabidopsis thaliana (thale cress): OPT2, OPT7, OPT3, OPT5, OPT6, OPT9, OPT8, OPT1, OPT4
Oryza sativa japonica (Japanese rice): 107275370, 4334129, 4336844, 4339962, 4339963, 4339979, 4345909, 9268661, 9269293
